ModelSEED biochemistry: EC 1.2.-

8 reactions.

H2O + 4-Chlorobenzaldehyde => 3 H+ + 4-Chlorobenzoate
  R05252, rxn03566; EC 1.2.-.-; KEGG R05252; not balanced as written (CI:-2)
H2O + Myrtenal + A <=> Myrtenic acid + AH2
  Myrtenal dehydrogenase, rxn07107; EC 1.2.-.-; KEGG R06403; not balanced as written (MI:H:-3/N:-1/R:-1|CI:-1)
16-Oxo-palmitate => Hexadecanedioate
  R09457, rxn16295; EC 1.2.-.-; KEGG R09457; not balanced as written (MI:H:-1/O:1|CI:-1)
18-Oxooleate => Octadec-9-ene-1,18-dioic-acid
  18-Oxooleate:omega-oxo-fatty acid dehydrogenase, rxn16296; EC 1.2.-.-; KEGG R09458; not balanced as written (MI:H:-1/O:1|CI:-1)
22-Oxo-docosanoate => Docosanedioate
  R09459, rxn16297; EC 1.2.-.-; KEGG R09459; not balanced as written (MI:H:-1/O:1|CI:-1)
CoA + H+ + Benzoylformate + Acceptor <=> CO2 + Benzoyl-CoA + Donor-H2
  PHENGLYOXRED-RXN.c, rxn20534; EC 1.2.-.-; MetaCyc PHENGLYOXRED-RXN; not balanced as written (CPDFORMERROR)
3-dimethylselenopropionaldehyde => DMSeP
  RXN-12733.c, rxn23139; EC 1.2.-.-; MetaCyc RXN-12733; not balanced as written (MI:H:-1/O:1|CI:-1)
H2O + Acceptor + 3-dimethylselenopropionaldehyde <=> H+ + DMSeP + Donor-H2
  unnamed reaction, rxn44340; EC 1.2.-.-; MetaCyc RXN-12733; not balanced as written (CPDFORMERROR)